Organism: Homo sapiens

Regulation collected from pathway and interaction resources:
MYC (Myc proto-oncogene protein) activates [this gene product] [SPIKE; PMID 17093053]
AR (Androgen receptor) regulates transcription of [this gene product] [HTRIdb; PMID 20610535]
FOXP3 (Forkhead box protein P3) regulates transcription of [this gene product] [HTRIdb; PMID 20554955]
HIF1A (Hypoxia-inducible factor 1-alpha) regulates transcription of [this gene product] [HTRIdb; PMID 19828020]

Intercellular roles and location: cell surface, intracellular, transmembrane

Target: PGAP1
Identifier: Q75T13
Protein name: GPI inositol-deacylase